MNXR146996: alcohol dehydrogenase

Reaction: NADH + H(+) + a ketone = a secondary alcohol + NAD(+)
Mass and charge balanced.
Compounds:
- NADH (MNXM10; chebi:57945), C21H27N7O14P2, charge -2, SMILES NC(=O)C1=CN([C@@H]2O[C@H](COP(=O)([O-])OP(=O)([O-])OC[C@H]3O[C@@H](N4C=NC5=C4N=CN=C5N)[C@H](O)[C@@H]3O)[C@@H](O)[C@H]2O)C=CC1
- H(+) (MNXM1; mnx:PROTON), H, charge 1, SMILES [H+]
- a ketone (MNXM736416; metacycM:LONG-CHAIN-KETONE), C3H4O*2, charge 0, SMILES [*]CC(=O)C[*]
- a secondary alcohol (MNXM728685; metacycM:Secondary-Alcohols), C3H6O*2, charge 0, SMILES [*]CC(O)C[*]
- NAD(+) (MNXM8; chebi:57540), C21H26N7O14P2, charge -1, SMILES NC(=O)C1=CC=C[N+]([C@@H]2O[C@H](COP(=O)([O-])OP(=O)([O-])OC[C@H]3O[C@@H](N4C=NC5=C4N=CN=C5N)[C@H](O)[C@@H]3O)[C@@H](O)[C@H]2O)=C1
EC numbers: 1.1.1.1 (alcohol dehydrogenase)

The same reaction in each source database:
- MetaCyc RXN-12448: a secondary alcohol + NAD+ <=> a ketone + NADH + H+
